A KEGG ortholog group

Reactions catalysed:
- Adipate semialdehyde + NADP+ + H2O <=> Adipate + NADPH + H+ (R05099)

Pathways:
- Caprolactam degradation (map00930)
- Metabolic pathways (map01100)

Functional classification:
- Enzymes > 1. Oxidoreductases > 1.2  Acting on the aldehyde or oxo group of donors > 1.2.1  With NAD+ or NADP+ as acceptor > 1.2.1.63  this ortholog

Name of this ortholog: 6-oxohexanoate dehydrogenase
KEGG ortholog K19962
Symbol: chnE
EC: 1.2.1.63

Cross-references:
- COG: COG1012
- GO: 0018483

References:
- Iwaki H et al. Identification of a transcriptional activator (ChnR) and a 6-oxohexanoate dehydrogenase (ChnE) in the cyclohexanol catabolic pathway in Acinetobacter sp. Strain NCIMB 9871 and localization of the genes that encode them. Appl Environ Microbiol 65:5158-62 (1999) doi:10.1128/AEM.65.11.5158-5162.1999
